MNXR150879: protopanaxadiol,[reduced NADPH---hemoprotein reductase]:oxygen oxidoreductase (6alpha-hydroxylating)

Reaction: (20S)-protopanaxatriol + [Oxidized NADPH---hemoprotein reductase] + H2O = (20S)-protopanaxadiol + [Reduced NADPH---hemoprotein reductase] + O2
Not balanced or not checked.
Compounds:
- (20S)-protopanaxatriol (MNXM145876; chebi:75951), C30H52O4, charge 0, SMILES CC(C)=CCC[C@](C)(O)[C@H]1CC[C@]2(C)[C@@H]1[C@H](O)C[C@@H]1[C@@]3(C)CC[C@H](O)C(C)(C)[C@@H]3[C@@H](O)C[C@]12C
- [Oxidized NADPH---hemoprotein reductase] (MNXM729103; keggC:C03161)
- H2O (WATER; mnx:WATER), H2O, charge 0, SMILES [H]O[H]
- (20S)-protopanaxadiol (MNXM727267; chebi:75950), C30H52O3, charge 0, SMILES CC(C)=CCC[C@](C)(O)[C@H]1CC[C@]2(C)[C@@H]1[C@H](O)C[C@@H]1[C@@]3(C)CC[C@H](O)C(C)(C)[C@@H]3CC[C@]12C
- [Reduced NADPH---hemoprotein reductase] (MNXM728239; keggC:C03024)
- O2 (MNXM735438; chebi:15379), O2, charge 0, SMILES O=O
EC numbers: 1.14.14.121 (protopanaxadiol 6-hydroxylase)

The same reaction in each source database:
- KEGG R10591 (protopanaxadiol,[reduced NADPH---hemoprotein reductase]:oxygen oxidoreductase (6alpha-hydroxylating)): Protopanaxadiol + [Reduced NADPH---hemoprotein reductase] + Oxygen <=> Protopanaxatriol + [Oxidized NADPH---hemoprotein reductase] + H2O
